CD79B: innate immunity interactions
Curated in InnateDB. Organism: Homo sapiens.

CD79B interacts with ELAVL1 (physical association; CD79B rna). anti bait coimmunoprecipitation, epithelial cell, cervical cancer cell line, PMID 19322201